Exosomes can regenerate stem cell phenotypes and convert them to CSCs by regulating the Hedgehog pathway
Exosomes Regulate the Transformation of Cancer Cells in Cancer Stem Cell Homeostasis. Jiasheng Xu, et al. Stem Cells Int. 2018;2018:4837370. PMC6174755, F5
